Glutathione synthesis pathway and its function as an antioxidant and detoxifying agent
Antioxidant Enzymes in Cancer Cells: Their Role in Photodynamic Therapy Resistance and Potential as Targets for Improved Treatment Outcomes. Wachirawit Udomsak, et al. Int J Mol Sci. 2024 Mar;25(6). PMC10969903, F6

The glutathione synthesis pathway and its function as an antioxidant and detoxifying agent. Abbreviations: GCL, γ-glutamylcysteine synthetase; GS, glutathione synthetase; GR, glutathione reductase; GPx, glutathione peroxidase; GST, glutathione S-transferase; NADPH, nicotinamide adenine dinucleotide phosphate; X, xenobiotic

Candidate Homo sapiens genes, from OCR of the figure and alias matching: GCLC, GCA, GMCL1, GMCL2, SLCO6A1, GSTK1, GSTA1, GSTA2, GSTA3, GSTA4, GSTA5, GSTM1, GSTM2, GSTM3, GSTM4, GSTM5, GSTO1, GSTO2, GSTP1, GSTT1, GSTT2, GSTZ1, GSTT2B, ADHFE1, GNAS, GNAL, DECR1, GPX1, GPX2, GPX3, GPX4, GPX5, GPX6, GPX7, GPX8
